Curated chemical-gene interactions, Comparative Toxicogenomics Database
Organism: organism not stated

The compound results in increased activity of protein:
- DRD2, DRD3 (PMID 7936204)

Compound: N-n-propyl-N-phenylethyl-4(3-hydroxyphenyl)ethylamine hydrochloride (MeSH C016868)
